HOXD12 (Homo sapiens): relations recorded in Comparative Toxicogenomics Database
Pathway Commons computed the links between genes from records about chemicals. Many just mean that two genes share a chemical or a treatment in the cited papers.

HOXD12 is affected by CGP 52608 [PMID 28238834]; Resveratrol [PMID 23557933]; aflatoxin B1 [PMID 27153756]; amosite asbestos [PMID 29626692]; benzo[a]pyrene [PMID 22316170, 27901495]; cadmium atom [PMID 35301059]; crocidolite asbestos [PMID 29626692]; paracetamol [PMID 22230336, 33387578].
HOXD12 is in a complex with RORA.